Fuentealb2016 - Genome-scale metabolic reconstruction (iPF215) of Piscirickettsia salmonis LF-89 (BioModels MODEL1610250000): biosintesis pirimidina
Organism: Piscirickettsia salmonis
3 reactions and 3 genes.

reaction | equation | compartment | EC | gene rule | PMID
rxn00414_c0: Carbon-dioxide:L-glutamine amido-ligase (ADP-forming, | L-Glutamine + H2O (cpd00001_c0_c) + H2CO3 + 2 ATP -> H+ (cpd00067_c0_c) + 2 ADP (cpd00008_c0_c) + L-Glutamate (cpd00023_c0_c) + Phosphate (cpd00009_c0_c) + Carbamoylphosphate | cytoplasm | 6.3.5.5 | 0000000.0.peg.816 and 0000000.0.peg.817 | -
rxn11_c0: biosintesis pirimidina | H+ (cpd00067_c0_c) + Orotidylic acid -> CO2 (cpd00011_c0_c) + UMP | cytoplasm | - | - | -
rxn01360_c0: (S)-Dihydroorotate:oxygen oxidoreductase | O2 (cpd00007_c0_c) + S-Dihydroorotate -> Orotate + H2O2 | cytoplasm | 1.3.3.1, 1.3.98.1 | 0000000.0.peg.519 | -

Genes: 0000000.0.peg.816, 0000000.0.peg.817, 0000000.0.peg.519